3-phosphoshikimate 1-carboxyvinyltransferase (gene AROA, UniProt C0MCK4, HMDBP13005); also called 5-enolpyruvylshikimate-3-phosphate synthase, EPSP synthase, EPSPS

Organism: Streptococcus equi subsp. zooepidemicus H70
EC: 2.5.1.19
Specific function: Catalyzes the transfer of the enolpyruvyl moiety of phosphoenolpyruvate (PEP) to the 5-hydroxyl of shikimate-3-phosphate (S3P) to produce enolpyruvyl shikimate-3-phosphate and inorganic phosphate.
Domains: EPSP_synthase (PF00275)

Associated metabolites:
D-Erythrose; Shikimate-3-phosphate

Pathways:
Biosynthesis of amino acids (map01230); Biosynthesis of secondary metabolites (map01110); chorismate biosynthesis; Phenylalanine, tyrosine and tryptophan biosynthesis (map00400)

Gene Ontology:
Biological process: cellular amino acid biosynthetic process; aromatic amino acid family biosynthetic process; chorismate biosynthetic process
Cellular component: cytoplasm
Molecular function: 3-phosphoshikimate 1-carboxyvinyltransferase activity

References:
PMID 19325880